Kinetic measurements of one enzymatic reaction
Candida tenuis: aldehyde reductase (EC 1.1.1.21).
  forward direction; rate law Michaelis-Menten; recombinant; pH 7, 25 °C; kcat 19.3 ± 1.3 s^-1, concentration(NADH) 0.0002 M, concentration(unknown compound) 2e-08 M, concentration(m-Fluorobenzaldehyde) 0.00094 to 0.0235 M, Km(m-Fluorobenzaldehyde) 0.0047 ± 0.0005 M, kcat/Km(m-Fluorobenzaldehyde) 4077 M^-1 s^-1

Reaction: NADH + H+ + m-Fluorobenzaldehyde <-> NAD+ + m-Fluorobenzyl alcohol (SABIO-RK)